ubiA, p-hydroxybenzoate octaprenyltransferase (Escherichia coli K-12)
============================================================

Lipid-related gene in the LIPID MAPS Proteome Database (LMP007591). Gene ID 948540. UniProt P0AGK1.

Synonyms: ECK4032; JW4000; cyr; sdgG?
Summary: 4-Hydroxybenzoate octaprenyltransferase is the second enzyme in the pathway of ubiquinone biosynthesis. [More information is available at EcoCyc: EG11370].
Catalytic Activity: 4-hydroxybenzoate + farnesylfarnesylgeraniol = 3-octaprenyl-4-hydroxybenzoate.
Cofactor: Name=Mg(2+); Xref=ChEBI:CHEBI:18420;
Function: Synthesis of 3-octaprenyl-4-hydroxybenzoate.
Pathway: Cofactor biosynthesis; ubiquinone biosynthesis.
Similarity: Belongs to the UbiA prenyltransferase family. {ECO:0000305}.
Subcellular Location: Cell inner membrane; Multi-pass membrane protein.
KEGG pathways: Biosynthesis of secondary metabolites; Metabolic pathways; Ubiquinone and other terpenoid-quinone biosynthesis; Ubiquinone biosynthesis, prokaryotes, chorismate => ubiquinone
BioCyc pathways: superpathway of chorismate metabolism; superpathway of ubiquinol-8 biosynthesis (prokaryotic); ubiquinol-8 biosynthesis (prokaryotic)
GO function: 4-hydroxybenzoate octaprenyltransferase activity (IDA); transferase activity, transferring alkyl or aryl (other than methyl) groups (IDA)
GO process: ubiquinone biosynthetic process (IMP)
GO component: integral component of membrane (IEA); plasma membrane (IEA)
Domains: 4-hydroxybenzoate polyprenyl transferase; UbiA prenyltransferase family